Organism: Bacillus velezensis (strain DSM 23117 / BGSC 10A6 / LMG 26770 / FZB42) (Bacillus amyloliquefaciens subsp. plantarum)

Sub-pathway: L-histidine from 5-phospho-alpha-D-ribose 1-diphosphate
Step 1 of 9: ATP phosphoribosyltransferase, gene hisG (RBAM_032130), UniProt A7Z967, EC 2.4.2.17
  1-(5-phospho-beta-D-ribosyl)-ATP + diphosphate = 5-phospho-alpha-D-ribose 1-diphosphate + ATP [RHEA:18473]
  Location: Cytoplasm
  Function: Catalyzes the condensation of ATP and 5-phosphoribose 1-diphosphate to form N'-(5'-phosphoribosyl)-ATP (PR-ATP). Has a crucial role in the pathway because the rate of histidine biosynthesis seems to be controlled primarily by regulation of HisG enzymatic activity.
  Evidence for the pathway: by sequence model
Step 1 of 9: ATP phosphoribosyltransferase regulatory subunit, gene hisZ (RBAM_032140), UniProt A7Z968
  Location: Cytoplasm
  Function: Required for the first step of histidine biosynthesis. May allow the feedback regulation of ATP phosphoribosyltransferase activity by histidine.
  Evidence for the pathway: by sequence model
Step 4 of 9: 1-(5-phosphoribosyl)-5-[(5-phosphoribosylamino)methylideneamino] imidazole-4-carboxamide isomerase, gene hisA (RBAM_032090), UniProt A7Z963, EC 5.3.1.16
  1-(5-phospho-beta-D-ribosyl)-5-[(5-phospho-beta-D-ribosylamino)methylideneamino]imidazole-4-carboxamide = 5-[(5-phospho-1-deoxy-D-ribulos-1-ylimino)methylamino]-1-(5-phospho-beta-D-ribosyl)imidazole-4-carboxamide [RHEA:15469]
  Location: Cytoplasm
  Evidence for the pathway: by sequence model
Step 5 of 9: Imidazole glycerol phosphate synthase subunit HisF, gene hisF (RBAM_032080), UniProt A7Z962, EC 4.3.2.10
  5-[(5-phospho-1-deoxy-D-ribulos-1-ylimino)methylamino]-1-(5-phospho-beta-D-ribosyl)imidazole-4-carboxamide + L-glutamine = D-erythro-1-(imidazol-4-yl)glycerol 3-phosphate + 5-amino-1-(5-phospho-beta-D-ribosyl)imidazole-4-carboxamide + L-glutamate + H(+) [RHEA:24793]
  Location: Cytoplasm
  Evidence for the pathway: by sequence model
Step 5 of 9: Imidazole glycerol phosphate synthase subunit HisH, gene hisH (RBAM_032100), UniProt A7Z964, EC 4.3.2.10, 3.5.1.2
  5-[(5-phospho-1-deoxy-D-ribulos-1-ylimino)methylamino]-1-(5-phospho-beta-D-ribosyl)imidazole-4-carboxamide + L-glutamine = D-erythro-1-(imidazol-4-yl)glycerol 3-phosphate + 5-amino-1-(5-phospho-beta-D-ribosyl)imidazole-4-carboxamide + L-glutamate + H(+) [RHEA:24793]
  L-glutamine + H2O = L-glutamate + NH4(+) [RHEA:15889]
  Location: Cytoplasm
  Evidence for the pathway: by sequence model
Step 6 of 9: Imidazoleglycerol-phosphate dehydratase, gene hisB (RBAM_032110), UniProt A7Z965, EC 4.2.1.19
  D-erythro-1-(imidazol-4-yl)glycerol 3-phosphate = 3-(imidazol-4-yl)-2-oxopropyl phosphate + H2O [RHEA:11040]
  Location: Cytoplasm
  Evidence for the pathway: by sequence model
Step 7 of 9: Histidinol-phosphate aminotransferase, gene hisC (RBAM_020780), UniProt A7Z614, EC 2.6.1.9
  L-histidinol phosphate + 2-oxoglutarate = 3-(imidazol-4-yl)-2-oxopropyl phosphate + L-glutamate [RHEA:23744]
  Cofactors: pyridoxal 5'-phosphate
  Evidence for the pathway: by sequence model

Pathway: L-histidine biosynthesis (amino-acid biosynthesis) in Bacillus velezensis (strain DSM 23117 / BGSC 10A6 / LMG 26770 / FZB42) (Bacillus amyloliquefaciens subsp. plantarum).
